CDP-diacylglycerol biosynthesis in Pseudomonas aeruginosa (strain UCBPP-PA14)

Class: Phospholipid metabolism

Sub-pathway: CDP-diacylglycerol from sn-glycerol 3-phosphate
Step 1 of 3: Glycerol-3-phosphate acyltransferase, gene plsB (PA14_16860), UniProt Q02RE5, EC 2.3.1.15
  sn-glycerol 3-phosphate + an acyl-CoA = a 1-acyl-sn-glycero-3-phosphate + CoA [RHEA:15325]
  Location: Cell inner membrane; Peripheral membrane protein; Cytoplasmic side
  Evidence for the pathway: by sequence model
